Pathway figure: Crosstalk between Toll-like-receptor (TLR) signaling and the Hippo pathway in Drosophila and mammalian cells
Paper: The Complex Entanglement of Hippo-Yap/Taz Signaling in Tumor Immunity. Shannon M. White, et al. Oncogene. ;38(16):2899-2909. PMC7567008, F3
Candidate Homo sapiens genes, from OCR of the figure and alias matching: MYD88, TRAF3, MST1, IRAK4, TBK1, ECSIT, IRF3, TRAF6

Caption: (a) Toll-Hpo signaling crosstalk in Drosophila. Upon PAMP recognition, Toll-MyD88-Pelle (homolog of IRAK) complex inactivates Cka (homolog of Striatin), resulting in Hpo (homolog of Mst1/2) phosphorylation and activation of canonical Hpo signaling. Hpo-mediated Yki (homolog of Yap/Taz) phosphorylation prevents Yki nuclear translocation and transcription of Cactus (homolog of IκB), boosting NF-κB activation,. (b) TLR-Mst1/2 crosstalk in mammalian cells. During bacteria-induced phagocytosis, TLR-MyD88 signaling activates Mst1/2, which phosphorylates PKCα and inactivates LyGDI, allowing Rac1 to become fully-activated to promote TRAF6-ECSIT-mediated mitochondrial recruitment and delivery of ROS to phagosomes. Downstream of TLR-MyD88, IRAK1/4 directly phosphorylates and activates Mst1, which phosphorylates IRAK1 leading to its degradation and inhibition of NF-κB signaling in a negative feedback loop, while promoting IRF3 activation, which induces the transcription of STK4 (Mst1) in a feed-forward loop–.
